Module: Neocarzinostatin naphthoate moiety biosynthesis, malonyl-CoA => 2-hydroxy-5-methyl-1-naphthoate => 2-hydroxy-7-methoxy-5-methyl-1-naphthoyl-CoA
KEGG module M00830
Class: Pathway modules > Biosynthesis of terpenoids and polyketides > Enediyne biosynthesis

Reaction steps
Step 1: Malonyl-CoA => 2-Hydroxy-5-methyl-1-naphthoate. Acetyl-CoA + 5 Malonyl-CoA + 2 NADPH + 2 H+ <=> 2-Hydroxy-5-methyl-1-naphthoate + 6 CoA + 5 CO2 + 3 H2O + 2 NADP+ (R11125, EC 2.3.1.237); catalysed by neocarzinostatin naphthoate synthase (ncsB, K20422).
Step 2: 2-Hydroxy-5-methyl-1-naphthoate => 2,7-Dihydroxy-5-methyl-1-naphthoate. 2-Hydroxy-5-methyl-1-naphthoate + 2 Reduced ferredoxin + 2 H+ + Oxygen <=> 2,7-Dihydroxy-5-methyl-1-naphthoate + 2 Oxidized ferredoxin + H2O (R10796, EC 1.14.15.31); catalysed by 2-hydroxy-5-methyl-1-naphthoate 7-hydroxylase (ncsB3, K20420).
Step 3: 2,7-Dihydroxy-5-methyl-1-naphthoate => 2-Hydroxy-7-methoxy-5-methyl-1-naphthoate. S-Adenosyl-L-methionine + 2,7-Dihydroxy-5-methyl-1-naphthoate <=> S-Adenosyl-L-homocysteine + 2-Hydroxy-7-methoxy-5-methyl-1-naphthoate (R10963, EC 2.1.1.303); catalysed by 2,7-dihydroxy-5-methyl-1-naphthoate 7-O-methyltransferase (ncsB1, K20421).
Step 4: 2-Hydroxy-7-methoxy-5-methyl-1-naphthoate => 2-Hydroxy-7-methoxy-5-methyl-1-naphthoyl-CoA. ATP + 2-Hydroxy-7-methoxy-5-methyl-1-naphthoate + CoA <=> AMP + Diphosphate + 2-Hydroxy-7-methoxy-5-methyl-1-naphthoyl-CoA (R10771, EC 6.2.1.43); catalysed by 2-hydroxy-7-methoxy-5-methyl-1-naphthoate---CoA ligase (ncsB2, K20423).

Required orthologs, block by block
Step 1: neocarzinostatin naphthoate synthase (ncsB, K20422)
Step 2: 2-hydroxy-5-methyl-1-naphthoate 7-hydroxylase (ncsB3, K20420)
Step 3: 2,7-dihydroxy-5-methyl-1-naphthoate 7-O-methyltransferase (ncsB1, K20421)
Step 4: 2-hydroxy-7-methoxy-5-methyl-1-naphthoate---CoA ligase (ncsB2, K20423)

Logical definition
K20422 K20420 K20421 K20423

Organisms with the complete set
* 5 genomes: Bacteria 5
* Including Isoptericola halotolerans, Amycolatopsis orientalis, Amycolatopsis roodepoortensis, Salinispora arenicola, Micromonospora sp. SH-82

Pathways
* Biosynthesis of enediyne antibiotics (map01059)
* Metabolic pathways (map01100)
* Biosynthesis of secondary metabolites (map01110)
